# Endoplasmic reticulum membrane complex- EMC9 variant
Type: complex
Organism: Homo sapiens
Identifier: SIGNOR-C566
Members: EMC2, EMC4, EMC1, EMC6, EMC7, EMC10, EMC3, EMC9, MMGT1

Curated causal relations that act on it:
1. EMC1 (ER membrane protein complex subunit 1) is a component of Endoplasmic reticulum membrane complex- EMC9 variant (complex).
  Evidence (PMID 32439656; Homo sapiens): The nine-subunit ER membrane protein complex (EMC) is a conserved co- and post-translational insertase at the endoplasmic reticulum. We determined the structure of the human EMC in a lipid nanodisc to an overall resolution of 3.4 Å by cryo-electron microscopy, permitting building of a nearly complete atomic model.
2. EMC10 (ER membrane protein complex subunit 10) is a component of Endoplasmic reticulum membrane complex- EMC9 variant (complex).
  Evidence (PMID 32439656; Homo sapiens): The nine-subunit ER membrane protein complex (EMC) is a conserved co- and post-translational insertase at the endoplasmic reticulum. We determined the structure of the human EMC in a lipid nanodisc to an overall resolution of 3.4 Å by cryo-electron microscopy, permitting building of a nearly complete atomic model.
3. EMC2 (ER membrane protein complex subunit 2) is a component of Endoplasmic reticulum membrane complex- EMC9 variant (complex).
  Evidence (PMID 32439656; Homo sapiens): The nine-subunit ER membrane protein complex (EMC) is a conserved co- and post-translational insertase at the endoplasmic reticulum. We determined the structure of the human EMC in a lipid nanodisc to an overall resolution of 3.4 Å by cryo-electron microscopy, permitting building of a nearly complete atomic model.
4. EMC3 (ER membrane protein complex subunit 3) is a component of Endoplasmic reticulum membrane complex- EMC9 variant (complex).
  Evidence (PMID 32439656; Homo sapiens): The nine-subunit ER membrane protein complex (EMC) is a conserved co- and post-translational insertase at the endoplasmic reticulum. We determined the structure of the human EMC in a lipid nanodisc to an overall resolution of 3.4 Å by cryo-electron microscopy, permitting building of a nearly complete atomic model.
5. EMC4 (ER membrane protein complex subunit 4) is a component of Endoplasmic reticulum membrane complex- EMC9 variant (complex).
  Evidence (PMID 32439656; Homo sapiens): The nine-subunit ER membrane protein complex (EMC) is a conserved co- and post-translational insertase at the endoplasmic reticulum. We determined the structure of the human EMC in a lipid nanodisc to an overall resolution of 3.4 Å by cryo-electron microscopy, permitting building of a nearly complete atomic model.
6. EMC6 (ER membrane protein complex subunit 6) is a component of Endoplasmic reticulum membrane complex- EMC9 variant (complex).
  Evidence (PMID 32439656; Homo sapiens): The nine-subunit ER membrane protein complex (EMC) is a conserved co- and post-translational insertase at the endoplasmic reticulum. We determined the structure of the human EMC in a lipid nanodisc to an overall resolution of 3.4 Å by cryo-electron microscopy, permitting building of a nearly complete atomic model.
7. EMC7 (Endoplasmic reticulum membrane protein complex subunit 7) is a component of Endoplasmic reticulum membrane complex- EMC9 variant (complex).
  Evidence (PMID 32439656; Homo sapiens): The nine-subunit ER membrane protein complex (EMC) is a conserved co- and post-translational insertase at the endoplasmic reticulum. We determined the structure of the human EMC in a lipid nanodisc to an overall resolution of 3.4 Å by cryo-electron microscopy, permitting building of a nearly complete atomic model.
8. EMC9 (ER membrane protein complex subunit 9) is a component of Endoplasmic reticulum membrane complex- EMC9 variant (complex).
  Evidence (PMID 32439656; Homo sapiens): The nine-subunit ER membrane protein complex (EMC) is a conserved co- and post-translational insertase at the endoplasmic reticulum. We determined the structure of the human EMC in a lipid nanodisc to an overall resolution of 3.4 Å by cryo-electron microscopy, permitting building of a nearly complete atomic model.
9. MMGT1 (ER membrane protein complex subunit 5) is a component of Endoplasmic reticulum membrane complex- EMC9 variant (complex).
  Evidence (PMID 32439656; Homo sapiens): The nine-subunit ER membrane protein complex (EMC) is a conserved co- and post-translational insertase at the endoplasmic reticulum. We determined the structure of the human EMC in a lipid nanodisc to an overall resolution of 3.4 Å by cryo-electron microscopy, permitting building of a nearly complete atomic model.